ASB2
Type: protein
Organism: Homo sapiens
Identifier: Q96Q27
Protein name: Ankyrin repeat and SOCS box protein 2

Curated causal relations that act on it:
- ERK1/2 (protein family: MAPK3, MAPK1) up-regulates the activity of ASB2 by phosphorylation at Ser371 (RIRRSGVsPLHLAAE).
  Evidence (PMID 24044920): Indeed, using mass spectrometry, we showed for the first time that ASB2a is phosphorylated and that phosphorylation of serine-323 (Ser-323) of ASB2a is crucial for the targeting of the actin-binding protein filamin A (FLNa) to degradation.  Moreover, inhibition of the extracellular signal-regulated kinases 1 and 2 (Erk1/2) activity reduced ASB2a-mediated FLNa degradation.
- MAPK1 (Mitogen-activated protein kinase 1) up-regulates the activity of ASB2 by phosphorylation at Ser371 (RIRRSGVsPLHLAAE).
  Evidence (PMID 24044920): Indeed, using mass spectrometry, we showed for the first time that ASB2a is phosphorylated and that phosphorylation of serine-323 (Ser-323) of ASB2a is crucial for the targeting of the actin-binding protein filamin A (FLNa) to degradation.  Moreover, inhibition of the extracellular signal-regulated kinases 1 and 2 (Erk1/2) activity reduced ASB2a-mediated FLNa degradation.
- MAPK3 (Mitogen-activated protein kinase 3) up-regulates the activity of ASB2 by phosphorylation at Ser371 (RIRRSGVsPLHLAAE).
  Evidence (PMID 24044920): Indeed, using mass spectrometry, we showed for the first time that ASB2a is phosphorylated and that phosphorylation of serine-323 (Ser-323) of ASB2a is crucial for the targeting of the actin-binding protein filamin A (FLNa) to degradation.  Moreover, inhibition of the extracellular signal-regulated kinases 1 and 2 (Erk1/2) activity reduced ASB2a-mediated FLNa degradation.